MLLT10: pathway-derived functional interactions
Reactome functional interaction network. Organism: Homo sapiens.

- MLLT10 is acted on by [expression control] EGR1, MYC.